A pathway in Arabidopsis thaliana.

Interactions:
- Light leads to Photosystem II (CAB3:LHB1B2:CAB2:LHB1B1:CAB1 complex)
- CAB2 leads to Plastocyanin
- CAB2 leads to H⁺
- H⁺ leads to ATP Synthase
- RCA stimulates RbcS1B:Rubisco:RbS1Ac:RbcS2B:RbcS3B:RbcL complex
- Plastoquinone <-> Plastocyanin
- Plastoquinone leads to Photosystem I (Ferredoxin:Ferredoxin-NADP reductase:P700 complex)
- P-glycolate leads to Glycolate (catalysed by ATPGLP1)
- Glycolate leads to glycoxylate
- ADP leads to ATP (catalysed by ATP Synthase)
- Light leads to Photosystem I (Ferredoxin:Ferredoxin-NADP reductase:P700 complex)
- NADP leads to NADPH (promoted by Photosystem I (Ferredoxin:Ferredoxin-NADP reductase:P700 complex))
- CO₂ -- 3-PGA (also taking part, side not shown in the drawing: RuBP; catalysed by RbcS1B:Rubisco:RbS1Ac:RbcS2B:RbcS3B:RbcL complex)
- 3-PGA + ATP + NADPH leads to Triose-P + ADP + NADP
- Triose-P + ATP leads to RuBP + Fructose 6P + ADP
- O₂ + RuBP leads to 3-PGA + P-glycolate (catalysed by RbcS1B:Rubisco:RbS1Ac:RbcS2B:RbcS3B:RbcL complex; dashed line)
- Fructose 6P leads to Sucrose (also taking part, side not shown in the drawing: Glucose-UDP)

Genes and proteins (14): CAB3, RBCS1B, LHB1B2, CAB2, RCA, Rubisco, RbS1Ac, LHB1B1, PPT2, RBCS2B, PGLP1, CAB1, RBCS3B, rbcL

Metabolites: CO₂ (HMDB0001967), H⁺ (Chemspider 1010), Fructose 6P (HMDB0000124), Sucrose (HMDB0000258), O₂ (HMDB0001377), NADP (HMDB0000217), ADP (HMDB0001341), 3-PGA (HMDB0000807), Plastoquinone (PubChem-compound 5375177), ATP (HMDB0001532), RuBP (CHEBI:16710), glycoxylate, P-glycolate (HMDB0000816), NADPH (HMDB0000221), Glucose-UDP (CHEBI:18066), Triose-P, Glycolate (HMDB0000115)

This is the pathway: Photosynthetic carbon reduction
Arabidopsis thaliana pathway, WikiPathways WP1461
Classified as: photosynthesis pathway

Process where light activates the photosystems I and II, affecting the downstream Calvin Cycle.

Diagram labels: Light reactions; Calvin Cycle (Dark reactions); Chloroplast
References:
- Hankamer B et al. (1997) STRUCTURE AND MEMBRANE ORGANIZATION OF PHOTOSYSTEM II IN GREEN PLANTS. Annu Rev Plant Physiol Plant Mol Biol. PMID 15012277
- Lubert Stryer (1995) Biochemistry Book Chapter 26: Photosynthesis. ISBN 9780716736875